A biosynthetic gene cluster
Organism: Salvia splendens (NCBI taxon 180675)
Biosynthetic class: terpene
Locus: CM031491.1, positions 21876302-21905825. Evidence linking the locus to the compound: Heterologous expression; Enzymatic assays
Annotation: completeness unknown, quality questionable.

Genes, in cluster order
- SASPL_151043 (KAG6389572.1): hypothetical protein. predicted role: biosynthetic; domains Terpene_synth_C, Terpene_synth
- SASPL_151044 (KAG6389573.1): hypothetical protein. predicted role: biosynthetic; domains Terpene_synth_C
- SASPL_151045 (KAG6389574.1): hypothetical protein

References: PMID 33514704

This cluster makes tanshinones (MIBiG BGC0002396).

Compounds
- tanshinones